Cross-Talk between Cancer Cells and the Tumour Microenvironment: The Role of the 5-Lipoxygenase Pathway
Cross-Talk between Cancer Cells and the Tumour Microenvironment: The Role of the 5-Lipoxygenase Pathway. Gillian Y. Moore, et al. Int J Mol Sci. 2017 Feb;18(2):236. PMC5343774, Figure 3

Pro-tumorigenic interactions between cancer cells and immune cells in the tumour microenvironment are mediated by the 5-lipoxygenase signalling pathway: Cancer cell produced LTB4 can stimulate increased proliferation, migration and lipogenesis (i.e., free fatty acid release) in an autocrine fashion and can also stimulate these processes in other tumour cells in the tumour mass. Cancer cell LTB4 paracrine signalling can induce and activate a number of immune cell types in the TME including tumour-associated macrophages (TAMs), neutrophils and mast cells. This results in increased production of pro-inflammatory signalling molecules (e.g., TNF-α, and IL-1β), increased vasculature adhesion and homing to the TME with further activation of other leukocytes. Cancer-associated stimulation of regulatory B-cell (tBreg) LTB4 production leads to activation of regulatory FOXP3+ Tregs which suppress anti-tumorigenic cytotoxic CD8+ T-cells. Mast cell activation through 5-LO signalling results in an increase in their LTB4 activity which can stimulate myeloid derived suppressor cell (MDSC) recruitment and an increase in MDSC arginase-1 activity that can subsequently suppress cytotoxic CD8+ T-cell activity.

Text mining of the figure suggests these Homo sapiens genes: FOXP3, TAM, IL1B
